Carmine
Drosophila melanogaster, Comparative Toxicogenomics Database, MeSH D002329

Effects on cell and tissue processes:
- Carmine affects determination of adult lifespan (PMID 31137639)
